Curated chemical-gene interactions, Comparative Toxicogenomics Database
Organism: Labeo rohita

Effects on cell and tissue processes:
- [bisphenol S affects lipid catabolic process] which results in increased abundance of the compound, in Liver (PMID 34075651)

Compound: Malondialdehyde (MeSH D008315)
